Possible Homo sapiens genes, matched automatically to the figure's text: INPP5E

Caption: (A) Reaction mechanism of DOXP reductoisomerase (DXR), which is part of the MEP pathway for synthesis of the essential isoprenoids dimethylallyl pyrophosphate (DMAPP) and isopentenyl pyrophosphate (IPP). Fosmidomycin and FR900098 are competitive inhibitors of DXR. (B) Active site of E. coli DXR (PDB 1ONP) bound to fosmidomycin (FSM, in green) and manganese (purple). Metal-coordinated water is represented as a red sphere.
Paper: Molecular Basis for Resistance Against Phosphonate Antibiotics and Herbicides. Jonathan R. Chekan, et al. Medchemcomm. 2016 Jan 1;7(1):28-36. PMC4723106, F5
Pathway figure: Reaction mechanism of DOXP reductoisomerase (DXR), which is part of the MEP pathway for synthesis of the essential isoprenoids dimethylallyl pyrophosphate (DMAPP) and isopentenyl pyrophosphate (IPP)
